Reaction catalysed:
- 12-hydroxydihydrochelirubine + S-adenosyl-L-methionine = dihydromacarpine + S-adenosyl-L-homocysteine + H(+)
Rhea reactions: 12-hydroxydihydrochelirubine + S-adenosyl-L-methionine = dihydromacarpine + S-adenosyl-L-homocysteine + H(+) (RHEA:21092)

This is EC 2.1.1.120, 12-hydroxydihydrochelirubine 12-O-methyltransferase.
Class: Transferases (EC 2.-.-.-) > Transferring one-carbon groups (EC 2.1.-.-) > Methyltransferases (EC 2.1.1.-)
Comments:
- Part of the pathway for synthesis of benzophenanthridine alkaloid macarpine in plants.
